Pbx2 (pre B cell leukemia homeobox 2)
Mus musculus, TRRUST v2

Content: regulatory links found by sentence-based text mining and checked by hand

Activated targets (1):
- Pf4 (platelet factor 4): PMID 12609849

Targets, direction not stated (1):
- Pax6 (paired box 6): PMID 17049510
